Guanine nucleotide-binding protein gamma-beta

Organism: Homo sapiens

Subunits:
Guanine nucleotide-binding protein G(T) subunit gamma-T1 (GNGT1, UniProt P63211). Guanine nucleotide-binding proteins (G proteins) are involved as a modulator or transducer in various transmembrane signaling systems. The beta and gamma chains are required for the GTPase activity, for replacement of GDP by GTP, and for G protein-effector interaction.
Guanine nucleotide-binding protein G(I)/G(S)/G(T) subunit beta-1 (GNB1, UniProt P62873). Guanine nucleotide-binding proteins (G proteins) are involved as a modulator or transducer in various transmembrane signaling systems. The beta and gamma chains are required for the GTPase activity, for replacement of GDP by GTP, and for G protein-effector interaction.

Reactions it takes part in:
5-hydroxytryptamine receptor 4 + Guanosine triphosphate => 5-hydroxytryptamine receptor 4 + Guanosine diphosphate + Guanine nucleotide-binding protein gamma-beta + Guanine nucleotide-binding protein alpha; catalysed by Guanine nucleotide-binding protein alpha-beta-gamma